RHEA:53412: monocyclic monoterpene ketone monooxygenase

Enzyme classification: EC 1.14.13.105, monocyclic monoterpene ketone monooxygenase
Equation: (1R,4S)-1-hydroxylimonen-2-one + NADPH + O2 + H(+) = (4S,7S)-7-hydroxy-4-isopropenyl-7-methyloxepan-2-one + NADP(+) + H2O
Left side:
- (1R,4S)-1-hydroxylimonen-2-one: CHEBI:50245; formula C10H16O2, charge 0; SMILES C=C(C)[C@H]1CC[C@@](C)(O)C(=O)C1
- NADPH [NADPH(4−)]: CHEBI:57783; formula C21H26N7O17P3, charge -4; SMILES NC(=O)C1=CN([C@@H]2O[C@H](COP(=O)([O-])OP(=O)([O-])OC[C@H]3O[C@@H](n4cnc5c(N)ncnc54)[C@H](OP(=O)([O-])[O-])[C@@H]3O)[C@@H](O)[C@H]2O)C=CC1
- O2 [dioxygen]: CHEBI:15379; formula O2, charge 0; SMILES O=O
- H(+) [hydron]: CHEBI:15378; formula H, charge 1; SMILES [H+]
Right side:
- (4S,7S)-7-hydroxy-4-isopropenyl-7-methyloxepan-2-one: CHEBI:138596; formula C10H16O3, charge 0; SMILES C=C(C)[C@H]1CC[C@@](C)(O)OC(=O)C1
- NADP(+) [NADP(3−)]: CHEBI:58349; formula C21H25N7O17P3, charge -3; SMILES NC(=O)c1ccc[n+]([C@@H]2O[C@H](COP(=O)([O-])OP(=O)([O-])OC[C@H]3O[C@@H](n4cnc5c(N)ncnc54)[C@H](OP(=O)([O-])[O-])[C@@H]3O)[C@@H](O)[C@H]2O)c1
- H2O [water]: CHEBI:15377; formula H2O, charge 0; SMILES O
Reaction SMILES (left to right): C=C(C)[C@H]1CC[C@@](C)(O)C(=O)C1.NC(=O)C1=CN([C@@H]2O[C@H](COP(=O)([O-])OP(=O)([O-])OC[C@H]3O[C@@H](N4C=NC5=C4N=CN=C5N)[C@H](OP(=O)([O-])[O-])[C@@H]3O)[C@@H](O)[C@H]2O)C=CC1.O=O.[H+]>>C=C(C)[C@H]1CC[C@@](C)(O)OC(=O)C1.NC(=O)C1=CC=C[N+]([C@@H]2O[C@H](COP(=O)([O-])OP(=O)([O-])OC[C@H]3O[C@@H](N4C=NC5=C4N=CN=C5N)[C@H](OP(=O)([O-])[O-])[C@@H]3O)[C@@H](O)[C@H]2O)=C1.[H]O[H]
Status: approved, chemically balanced.
Cross-references: MetaCyc RXN-9415; KEGG R09390
Comment: RHEA:53412 part of RHEA:55008
Specific form of: 1-hydroxylimonen-2-one + NADPH + O2 + H(+) = 7-hydroxy-4-isopropenyl-7-methyloxepan-2-one + NADP(+) + H2O (RHEA:52832)

Enzymes curated in Swiss-Prot (1 proteins, 1 organisms):
- Rhodococcus erythropolis (Arthrobacter picolinophilus): Monocyclic monoterpene ketone monooxygenase (P82679; physiological direction left-to-right; experimental; PMID:10769172)

Literature: PMID:10769172
